Palmitoleoyl-ACPs (cpd27830) in ModelSEED biochemistry

formula C27H50N2O8PRS, charge -2; SMILES *[NH2+][C@@H](COP(=O)([O-])OCC(C)(C)[C@@H](O)C(=O)NCCC(=O)NCCSC(=O)CCCCCCC/C=C\CCCCCC)C(*)=O

Synonyms: O-(S-9Z-hexadecenoylpantetheine-4'-phosphoryl)-L-serine residue; O-(S-palmitoleylpantetheine-4'-phosphoryl)-L-serine residue; a (9Z)-hexadec-9-enoyl-[acyl-carrier-protein]; a (Z)-hexadec-11-enoyl-[acp]; a (Z)-hexadec-11-enoyl-[acyl-carrier-protein]; a (Z)-hexadec-9-enoyl-[acp]; a cis-hexadec-9-enoyl-[acp]; a cis-hexadec-9-enoyl-[acyl-carrier protein] (n-C16:1)

MetaCyc Palmitoleoyl-ACPs; ChEBI 83989; BiGG hdeACP

Formed in:
- NADPH + 3 H+ + Trans-D3-cis-D9-hexadecenoyl-ACPs <=> NADP + Palmitoleoyl-ACPs (rxn21015, EC 1.3.1.10)
- Palmitoyl-ACP + Donor-H2 <=> Acceptor + Palmitoleoyl-ACPs (rxn21017, EC 1.14.99.-)
- O2 + Palmitoyl-ACP + Donor-H2 <=> 2 H2O + Acceptor + Palmitoleoyl-ACPs (rxn24883, EC 1.14.99.-)
- O2 + 3 H+ + Palmitoyl-ACP + 2 Reduced-ferredoxins <=> 2 H2O + 2 Oxidized-ferredoxins + Palmitoleoyl-ACPs (rxn42955)
Consumed in:
- Malonyl-acyl-carrierprotein- + Palmitoleoyl-ACPs <=> CO2 + ACP + 3-oxo-cis-vaccenoyl-ACPs (rxn17469, EC 2.3.1.179)
- kdo2-lipid iva + Palmitoleoyl-ACPs <=> ACP + KDO2-(palmitoleoyl)-lipid IVA (rxn20500, EC 2.3.1.-, 2.3.1.242)
- H2O + Palmitoleoyl-ACPs <=> H+ + Palmitoleic acid + ACP (rxn25653, EC 3.1.2.14)
- Malonyl-acyl-carrierprotein- + Palmitoleoyl-ACPs + (Z)-hexadec-11-enoyl-ACP <=> CO2 + ACP + 3-oxo-cis-vaccenoyl-ACPs + (Z)-3-oxooctadec-13-enoyl-ACP (rxn27506, EC 2.3.1.179)
- Palmitoleoyl-ACPs + (Z)-11-octadecenoic acylglycerol 3-phosphate <=> ACP + 1-(11Z-octadecenoyl)-2-(9Z-hexadecenoyl)-sn-glycerol-3-phosphate (rxn41685)
- 1-tetradecanoyl-sn-glycerol 3-phosphate + Palmitoleoyl-ACPs <=> ACP + 1-myristoyl-2-palmitoleoyl phosphatidate (rxn42092)
- O2 + Palmitoleoyl-ACPs + 2 Reduced-ferredoxins <=> 2 H2O + 2 Oxidized-ferredoxins + 4Z-9Z-Hexadec-4-9-dienoyl-acp (rxn44175)
- NAD + Palmitoleoyl-ACPs <=> NADH + 3 H+ + Trans-D3-cis-D9-hexadecenoyl-ACPs (rxn44401)
- 1-Palmitoylglycerol 3-phosphate + Palmitoleoyl-ACPs <=> ACP + 1-hexadecanoyl-2-(9Z-hexadecenoyl)--sn-glycerol-3-phosphate (rxn44479)